Fullerenes
Danio rerio, Comparative Toxicogenomics Database, MeSH D037741

Interactions in context:
- Fullerenes inhibits the reaction [2-chloro-N-(4-chlorobiphenyl-2-yl)nicotinamide results in increased expression of GLIPR1A mRNA] (PMID 31545217)
- Fullerenes inhibits the reaction [2-chloro-N-(4-chlorobiphenyl-2-yl)nicotinamide results in decreased expression of HMOX1A mRNA] (PMID 31545217)
- Fullerenes inhibits the reaction [2-chloro-N-(4-chlorobiphenyl-2-yl)nicotinamide results in increased expression of NOX1 mRNA] (PMID 31545217)
- Fullerenes inhibits the reaction [2-chloro-N-(4-chlorobiphenyl-2-yl)nicotinamide results in decreased expression of SOD1 mRNA] (PMID 31545217)

Effects on cell and tissue processes:
- Fullerenes inhibits the reaction [2-chloro-N-(4-chlorobiphenyl-2-yl)nicotinamide results in increased positive regulation of reactive oxygen species biosynthetic process], in Embryo, Nonmammalian, Brain (PMID 31545217)
- Fullerenes inhibits the reaction [2-chloro-N-(4-chlorobiphenyl-2-yl)nicotinamide results in increased positive regulation of reactive oxygen species biosynthetic process], in Embryo, Nonmammalian, Heart (PMID 31545217)
